Curated chemical-gene interactions, Comparative Toxicogenomics Database
Organism: Rattus norvegicus

The compound results in increased expression of protein:
- Ren (PMID 19945959)

Interactions in context:
- Acetylcysteine inhibits the reaction [the compound results in increased expression of REN protein] (PMID 19945959)
- Propranolol inhibits the reaction [the compound results in increased expression of REN protein] (PMID 19945959)

Compound: ioxitalamic acid (MeSH C002587)
